Lipopolysaccharide biosynthesis in Rickettsia massiliae (strain Mtu5)

Class: Bacterial outer membrane biogenesis

Member: 3-deoxy-manno-octulosonate cytidylyltransferase, gene kdsB (RMA_0542), UniProt A8F1E9, EC 2.7.7.38
  3-deoxy-alpha-D-manno-oct-2-ulosonate + CTP = CMP-3-deoxy-beta-D-manno-octulosonate + diphosphate [RHEA:23448]
  Location: Cytoplasm
  Function: Activates KDO (a required 8-carbon sugar) for incorporation into bacterial lipopolysaccharide in Gram-negative bacteria.
  Evidence for the pathway: by sequence model
